Ortholog: putative lysine transport system permease protein
KEGG ortholog K17074
Symbol: lysX2

Pathways
* ABC transporters (map02010)
